Thomas2014 - The effect of aspirin resistance on platelet metabolism (constraint-based modelling) (BioModels MODEL1401290000): NAD Metabolism
Organism: an unnamed organism
5 reactions and 5 genes.

1. NAD nucleosidase (NADN), EC 3.2.2.5, 3.2.2.6, 3.5.1.-
   H2O cytosol + Nicotinamide adenine dinucleotide cytosol => H+ cytosol + Nicotinamide cytosol + ADPribose cytosol  (cytosol)

2. nicotinamide-nucleotide adenylyltransferase (NMNATr)
   H+ cytosol + ATP cytosol + NMN cytosol <=> Diphosphate cytosol + Nicotinamide adenine dinucleotide cytosol  (cytosol)
   Genes: 23057 or 349565

3. purine-nucleoside phosphorylase (PNP), EC 2.4.2, 2.4.2.1
   Phosphate cytosol + N-Ribosylnicotinamide cytosol <=> H+ cytosol + Nicotinamide cytosol + alpha-D-Ribose 1-phosphate cytosol  (cytosol)
   Genes: 4860

4. NAD nucleosidase,extracellular (NADNe), EC 3.2.2.5, 3.2.2.6, 3.5.1.-
   Nicotinamide adenine dinucleotide extracellular + H2O extracellular => H+ extracellular + ADPribose extracellular + Nicotinamide extracellular  (extracellular space)
   Genes: 952

5. ribosylnicotinamide kinase (RNMK), EC 2.7.1.22
   ATP cytosol + N-Ribosylnicotinamide cytosol => NMN cytosol + H+ cytosol + ADP cytosol  (cytosol)
   Genes: 54981